Alanine and Aspartate Metabolism in Staphylococcus aureus subsp. aureus N315
Subsystem of iSB619, a genome-scale metabolic model of Staphylococcus aureus subsp. aureus N315. It holds 2 reactions and 2 genes.

- 2 D-Alanine + ATP <-> ADP + D-Alanyl-D-alanine + H+ + Phosphate in the cytosol. D-alanine-D-alanine ligase (reversible) (EC 6.3.2.4), encoded by ddl. Rhea 11226, 11224; KEGG R01150; MetaNetX MNXR95678.
- D-Alanyl-D-alanine + ATP + UDP-N-acetylmuramoyl-L-alanyl-D-gamma-glutamyl-meso-2,6-diaminopimelate -> ADP + H+ + Phosphate + UDP-N-acetylmuramoyl-L-alanyl-D-glutamyl-meso-2,6-diaminopimeloyl-D-alanyl-D-alanine in the cytosol. UDP-N-acetylmuramoyl-L-alanyl-D-glutamyl-meso-2,6-diaminopimeloyl-D-alanyl-D-alanine synthetase (EC 6.3.2.10), encoded by SA_RS10850. MetaNetX MNXR105094.

Genes: ddl, SA_RS10850